Acap3 (MGI:MGI:2153589)
Organism: Mus musculus
Type: Gene Ontology causal activity model

Annotated activities:
- Acap3 has GTPase activator activity; input Arf6 [PMID 27330119]
- Acap3 acts causally upstream of or within regulation of neuron projection development [PMID 27330119]
- Acap3 acts causally upstream of or within neuron migration (results in movement of cerebral cortex neuron) [PMID 28919417]
Other statements:
- Acap3 (located in growth cone (part of hippocampal neuron)) [PMID 27330119]